EC 1.1.1.280: (S)-3-hydroxyacid-ester dehydrogenase

Reaction catalysed:
- ethyl (S)-3-hydroxyhexanoate + NADP(+) = ethyl 3-oxohexanoate + NADPH + H(+)
Other names: 3-oxo ester (S)-reductase
Comments:
- Also acts on 4-oxo- and 5-oxo-fatty acids and their esters. cf. EC 1.1.1.279.
- Formerly EC 1.2.1.56.
Class: Oxidoreductases (EC 1.-.-.-) > Acting on the CH-OH group of donors (EC 1.1.-.-) > With NAD(+) or NADP(+) as acceptor (EC 1.1.1.-)
Rhea reactions: ethyl (S)-3-hydroxyhexanoate + NADP(+) = ethyl 3-oxohexanoate + NADPH + H(+) (RHEA:18269)
